menthol glucuronide
Rattus norvegicus, Comparative Toxicogenomics Database, MeSH C044963

Interactions in context:
- UGT2B15 protein results in increased abundance of menthol glucuronide (PMID 7574722)
